Organism: Homo sapiens
Source: CollecTRI2
Regulator class: candidate transcription cofactor
Content: signed links from curated resources and from text mining of abstracts (ExTRI2); counts in brackets are statements of an increase or a decrease

Activated targets (9):
- ATR (ATR checkpoint kinase): ExTRI2; PMID 24489120
- CBS (cystathionine beta-synthase): ExTRI2 (2 up, 0 down); PMID 32383312
- SREBF1 (sterol regulatory element binding transcription factor 1): ExTRI2; PMID 27412556
- PER1 (period circadian regulator 1): ExTRI2 (3 up, 0 down); PMID 10518585, 10966452
- NHERF4 (NHERF family PDZ scaffold protein 4): ExTRI2; PMID 26756164
- TTF1 (transcription termination factor 1): ExTRI2; PMID 22356123
- PROK2 (prokineticin 2): ExTRI2; PMID 15762991
- CYP2A13 (cytochrome P450 family 2 subfamily A member 13): ExTRI2; PMID 37797722
- RBX1 (ring-box 1): ExTRI2; PMID 22463079

Repressed targets (45):
- AANAT (aralkylamine N-acetyltransferase): ExTRI2; PMID 30328353, 15994025
- AKT1 (AKT serine/threonine kinase 1): ExTRI2; PMID 30026846, 34460347
- BMAL1 (basic helix-loop-helix ARNT like 1): ExTRI2 (1 up, 7 down); PMID 11798163, 30500822, 25961797, 16628007, 28143926, 35285799, 32383312, 18430226 and 5 more
- CCL3 (C-C motif chemokine ligand 3): ExTRI2; PMID 26218278
- CIART (circadian associated repressor of transcription): ExTRI2; PMID 34584158
- CLOCK (clock circadian regulator): ExTRI2 (1 up, 9 down); PMID 30026846, 30500822, 25961797, 16628007, 28143926, 19020302, 29556064, 32383312 and 9 more
- CREB1 (cAMP responsive element binding protein 1): ExTRI2; PMID 20852621, 36814484
- CRY2 (cryptochrome circadian regulator 2): ExTRI2 (1 up, 2 down); PMID 17660446, 19020302
- CYP21A2 (cytochrome P450 family 21 subfamily A member 2): ExTRI2; PMID 19211562
- CYP2E1 (cytochrome P450 family 2 subfamily E member 1): ExTRI2 (1 up, 2 down); PMID 18537186
- DBP (D-box binding PAR bZIP transcription factor): ExTRI2 (1 up, 2 down); PMID 20551177, 33381013, 17144790
- DEFB1 (defensin beta 1): ExTRI2; PMID 18433872
- DUSP1 (dual specificity phosphatase 1): ExTRI2; PMID 17440214
- EPO (erythropoietin): ExTRI2; PMID 34332958
- FGF23 (fibroblast growth factor 23): ExTRI2; PMID 24302726
- FOXO1 (forkhead box O1): ExTRI2 (0 up, 3 down); PMID 28790135, 27412556
- G6PC1 (glucose-6-phosphatase catalytic subunit 1): ExTRI2; PMID 27412556
- HIF1A (hypoxia inducible factor 1 subunit alpha): ExTRI2 (0 up, 2 down); PMID 30875610, 32683313
- HSD3B1 (hydroxy-delta-5-steroid dehydrogenase, 3 beta- and steroid delta-isomerase 1): ExTRI2; PMID 29874863
- HSD3B2 (hydroxy-delta-5-steroid dehydrogenase, 3 beta- and steroid delta-isomerase 2): ExTRI2; PMID 29874863
- ICAM1 (intercellular adhesion molecule 1): ExTRI2; PMID 26218278
- IL1B (interleukin 1 beta): ExTRI2; PMID 20042581
- IL6 (interleukin 6): ExTRI2 (0 up, 2 down); PMID 26218278, 20042581
- MITF (melanocyte inducing transcription factor): ExTRI2; PMID 36814484
- MMP3 (matrix metallopeptidase 3): ExTRI2; PMID 20042581
- NR1D2 (nuclear receptor subfamily 1 group D member 2): ExTRI2; PMID 17144790
- PCK1 (phosphoenolpyruvate carboxykinase 1): ExTRI2; PMID 27412556
- PDK1 (pyruvate dehydrogenase kinase 1): ExTRI2 (0 up, 2 down); PMID 38199564
- PER2 (period circadian regulator 2): ExTRI2 (4 up, 9 down); PMID 34954114, 17660446, 26903624, 26930624, 19020302, 34584158, 36226040, 10518585 and 5 more
- PER3 (period circadian regulator 3): ExTRI2 (1 up, 1 down); PMID 19020302
- PPARD (peroxisome proliferator activated receptor delta): ExTRI2 (0 up, 2 down); PMID 32683313, 28683290
- RELA (RELA proto-oncogene, NF-kB subunit): ExTRI2; PMID 26218278
- RUNX2 (RUNX family transcription factor 2): ExTRI2; PMID 36376275
- SELE (selectin E): ExTRI2; PMID 26218278
- SERPINE1 (serpin family E member 1): ExTRI2, NTNU Curated (0 up, 2 down); PMID 20969520, 11018023, 19628967
- SP7 (Sp7 transcription factor): ExTRI2; PMID 36376275
- TLK2 (tousled like kinase 2): ExTRI2; PMID 30655559
- TLR2 (toll like receptor 2): ExTRI2; PMID 26218278
- TLR4 (toll like receptor 4): ExTRI2; PMID 26218278
- TNF (tumor necrosis factor): ExTRI2 (0 up, 3 down); PMID 26218278, 20042581
- TP73 (tumor protein p73): ExTRI2; PMID 23149912
- VCAM1 (vascular cell adhesion molecule 1): ExTRI2; PMID 26218278
- VEGFA (vascular endothelial growth factor A): ExTRI2; PMID 14612524
- WEE1 (WEE1 G2 checkpoint kinase): ExTRI2 (1 up, 1 down); PMID 19020302
- YAP1 (Yes1 associated transcriptional regulator): ExTRI2 (0 up, 2 down); PMID 37593458

Targets with no sign in the literature, given a negative sign by the database's default rules (6):
- LEP (leptin): ExTRI2; PMID 33564652
- UQCRB (ubiquinol-cytochrome c reductase binding protein): ExTRI2; PMID 32884074
- TP53 (tumor protein p53): ExTRI2; PMID 30026846
- MOB1A (MOB kinase activator 1A): ExTRI2; PMID 37593458
- NR1D1 (nuclear receptor subfamily 1 group D member 1): ExTRI2; PMID 22411258, 17144790
- NDUFS6 (NADH:ubiquinone oxidoreductase subunit S6): ExTRI2; PMID 32884074

Regulator: CRY1 (cryptochrome circadian regulator 1)
